rt, rotated abdomen (Drosophila melanogaster)
=============================================

Lipid-related gene in the LIPID MAPS Proteome Database (LMP009133). Gene ID 39297. UniProt Q9VTK2.

Synonyms: CG6097; Dmel\CG6097; dPOMT1; DPOMT1; fs(3)neo1; pomt; POMT1; roa; Rot_abd
Map Location: 68C13-68C13
Catalytic Activity: Dolichyl D-mannosyl phosphate + protein = dolichyl phosphate + O-D-mannosylprotein.
Disruption Phenotype: Death during development, the few adult escapers exhibit clockwise rotation of the abdomen and defects in embryonic muscle development. {ECO:0000269 PubMed:15271988, ECO:0000269 PubMed:8650217}.
Function: Rt/POMT1 and tw/POMT2 function as a protein O- mannosyltransferase in association with each other to generate and maintain normal muscle development. {ECO:0000269 PubMed:15271988, ECO:0000269 PubMed:16219785, ECO:0000269 PubMed:8650217}.
Pathway: Protein modification; protein glycosylation.
Similarity: Belongs to the glycosyltransferase 39 family.
Similarity: Contains 3 MIR domains. {ECO:0000255 PROSITE- ProRule:PRU00131}.
Subcellular Location: Endoplasmic reticulum membrane ; Multi-pass membrane protein .
Subunit: Interacts with tw/POMT2.
Tissue Specificity: At the cellular blastoderm stage, expression accumulates in the ventrally located mesoderm primordium. At germ band extension, mesoderm expression is seen as stripes of strong expression. A very strong signal is also detected in the invaginating gut. As the germ band retracts, mesodermal expression decays and becomes restricted to somatic muscle precursors. After dorsal closure, expression has disappeared from the mesoderm and remains in the endoderm. Some expression is detected in a few cells of the head and the pharyngeal muscles.
GO function: dolichyl-phosphate-mannose-protein mannosyltransferase activity (IDA)
GO process: lipid glycosylation (IMP); muscle attachment (IGI); muscle organ development (IMP); protein O-linked mannosylation (IDA); regulation of synaptic activity (IMP); sarcomere organization (IGI); somatic muscle development (IMP); specification of segmental identity, abdomen (IMP)
GO component: endoplasmic reticulum (IDA); integral component of membrane (ISS)
Domains: Glycosyl transferase, family 39; Glycosyltransferase 39 like; MIR_motif